Organism: Vibrio parahaemolyticus serotype O3:K6 (strain RIMD 2210633)

Member: N-acetylmuramic acid 6-phosphate etherase 1, gene murQ1 (VP0543), UniProt Q87S81, EC 4.2.1.126
  N-acetyl-D-muramate 6-phosphate + H2O = N-acetyl-D-glucosamine 6-phosphate + (R)-lactate [RHEA:26410]
  Evidence for the pathway: by sequence model
Member: N-acetylmuramic acid 6-phosphate etherase 2, gene murQ2 (VPA1743), UniProt Q87FD6, EC 4.2.1.126
  N-acetyl-D-muramate 6-phosphate + H2O = N-acetyl-D-glucosamine 6-phosphate + (R)-lactate [RHEA:26410]
  Function: Specifically catalyzes the cleavage of the D-lactyl ether substituent of MurNAc 6-phosphate, producing GlcNAc 6-phosphate and D-lactate. Together with AnmK, is also required for the utilization of anhydro-N-acetylmuramic acid (anhMurNAc) either imported from the medium or derived from its own cell wall murein, and thus plays a role in cell wall recycling.
  Evidence for the pathway: by sequence model

Pathway: N-acetylmuramate degradation (amino-sugar metabolism) in Vibrio parahaemolyticus serotype O3:K6 (strain RIMD 2210633).
